MNXR130469: alcohol dehydrogenase [NAD(P)+]

Reaction: NADH (MNXM10) + dodecanal (MNXM11432) + H(+) (MNXM1) = dodecan-1-ol (MNXM11431) + NAD(+) (MNXM8)
Mass and charge balanced.
Compounds:
- NADH (MNXM10; chebi:57945), C21H27N7O14P2, charge -2, SMILES NC(=O)C1=CN([C@@H]2O[C@H](COP(=O)([O-])OP(=O)([O-])OC[C@H]3O[C@@H](N4C=NC5=C4N=CN=C5N)[C@H](O)[C@@H]3O)[C@@H](O)[C@H]2O)C=CC1
- dodecanal (MNXM11432; chebi:27836), C12H24O, charge 0, SMILES CCCCCCCCCCCC=O
- H(+) (MNXM1; mnx:PROTON), H, charge 1, SMILES [H+]
- dodecan-1-ol (MNXM11431; chebi:28878), C12H26O, charge 0, SMILES CCCCCCCCCCCCO
- NAD(+) (MNXM8; chebi:57540), C21H26N7O14P2, charge -1, SMILES NC(=O)C1=CC=C[N+]([C@@H]2O[C@H](COP(=O)([O-])OP(=O)([O-])OC[C@H]3O[C@@H](N4C=NC5=C4N=CN=C5N)[C@H](O)[C@@H]3O)[C@@H](O)[C@H]2O)=C1
EC numbers: 1.1.1.1 (alcohol dehydrogenase); 1.1.1.71 (alcohol dehydrogenase [NAD(P)(+)])

The same reaction in each source database:
- SABIO-RK 11390: NAD+ + 1-Dodecanol = NADH + H+ + Dodecanal
- ModelSEED rxn36100 (alcohol dehydrogenase [NAD(P)+]; ALCOHOL-DEHYDROGENASE-NADP+-RXN.c.metaexp.CPD-7867_CPD-7880_NAD_NADH; alcohol dehydrogenase [NAD(P)]; alcohol:NAD(P)+ oxidoreductase; aldehyde reductase (NADPH/NADH); retinal reductase): NAD + 1-Dodecanol = NADH + H+ + Dodecanal
